A mathematical model (Chordata)

Compartments: cell (size 1) GO:0005623

Species
- C1: initial 0; InterPro IPR001696; GO:0001518
- C2: initial 0; InterPro IPR001696; GO:0001518
- C3: initial 1; InterPro IPR001696; GO:0001518
- IC3: initial 0; InterPro IPR001696; GO:0001518
- IC2: initial 0; InterPro IPR001696; GO:0001518
- IM1: initial 0; InterPro IPR001696; GO:0001518
- IM2: initial 0; InterPro IPR001696; GO:0001518
- open states: symbol O; initial 0; InterPro IPR001696; GO:0001518
- IF: initial 0; InterPro IPR001696; GO:0001518

Reactions
1. IC3=IC2: IC3 <=> IC2
   rate = cell * (IC3 * a11 - IC2 * b11)
   GO:0017080, GO:0002028
2. IC2=IF: IC2 <=> IF
   rate = cell * (IC2 * a12 - IF * b12)
   GO:0017080, GO:0002028
3. IF=IM1: IF <=> IM1
   rate = cell * (IF * a4 - IM1 * b4)
   GO:0017080, GO:0002028
4. IM1=IM2: IM1 <=> IM2
   rate = cell * (IM1 * a5 - IM2 * b5)
   GO:0017080, GO:0002028
5. C3=IC3: C3 <=> IC3
   rate = cell * (C3 * b3 - IC3 * a3)
   GO:0017080, GO:0002028
6. C2=C3: C2 <=> C3
   rate = cell * (C2 * b11 - C3 * a11)
   GO:0017080, GO:0002028
7. C2=IC2: C2 <=> IC2
   rate = cell * (C2 * b3 - IC2 * a3)
   GO:0017080, GO:0002028
8. C1=C2: C1 <=> C2
   rate = cell * (C1 * b12 - C2 * a12)
   GO:0017080, GO:0002028
9. C1=IF: C1 <=> IF
   rate = cell * (C1 * b3 - IF * a3)
   GO:0017080, GO:0002028
10. IF=O: IF <=> open states
   rate = cell * (IF * b2 - a2 * O)
   GO:0017080, GO:0002028
11. O=C1: open states <=> C1
   rate = cell * ((-C1) * a13 + O * b13)
   GO:0017080, GO:0002028

Rules and equations
- a11 = 3.802 / (0.1027 * exp((-v) / 17) + 0.2 * exp((-v) / 150))
- a12 = 3.802 / (0.1027 * exp((-v) / 15) + 0.23 * exp((-v) / 150))
- a13 = 3.802 / (0.1027 * exp((-v) / 12) + 0.25 * exp((-v) / 150))
- a2 = 9.178 * exp(v / 29.68)
- a3 = 3.7933 * 1e-07 * exp((-v) / 7.7)
- b3 = 0.0084 + 2e-05 * v
- a4 = a2 / 100
- b4 = a3
- a5 = a2 / (9.5 * 10000)
- b5 = a3 / 50
- Ena = Rk * Temp / Fara * ln(nao / nai)
- Ina = Gna * O / (IC3 + IC2 + IF + IM1 + IM2 + C3 + C2 + C1 + O) * (v - Ena) / scale
- b11 = 0.1917 * exp((-v) / 20.3)
- b12 = 0.2 * exp((-(v - 5)) / 20.3)
- b13 = 0.22 * exp((-(v - 10)) / 20.3)
- b2 = a13 * a2 * a3 / (b13 * b3)

Parameters
nao ([Na]out) = 140; nai ([Na]in) = 15; scale = 1000; v = -80; Gna = 23.5; Rk = 8314; Fara = 96485; Temp = 310

Events
- event_0000001: when time >= 5 and time <= 20, set v = -30
- event_0000002: when time > 20, set v = -80

This is Clancy2002_CardiacSodiumChannel_WT (BioModels BIOMD0000000126).

Organism: Chordata
Publication: PMID 11889015
Annotated as: GO:0005272, GO:0002028, GO:0003015, DOID:0050451

The model is according to the paper Na+ Channel Mutation That Causes Both Brugada and Long-QT Syndrome Phenotypes: A Simulation Study of Mechanism Original model comes from ModelDB with accession number: 62661. This is the wide type model. All the values and reactions obtained from Data Supplement6: Appendix of the paper. Figure3 has been reproduced by MathSBML. The stimulus v=-30mV during the time from 5ms to 20 ms displayed in the event. The meaning for the keyword, C: Close states; O: Open states; IF: Fast inactivation states; IC: Closed-Inactivation states; IM: Intermediat Inactivation states.